A lipid-related gene of Macaca mulatta (LIPID MAPS Proteome Database).

Cofactor: Note=Iron. ;
Similarity: Belongs to the fatty acid desaturase family.
KEGG pathways: AMPK signaling pathway; Biosynthesis of unsaturated fatty acids; Fatty acid metabolism; PPAR signaling pathway
GO function: iron ion binding (IEA); stearoyl-CoA 9-desaturase activity (IEA)
GO process: fatty acid biosynthetic process (IEA)
GO component: endoplasmic reticulum (IEA); integral component of membrane (IEA)
Domains: Fatty acid desaturase, type 1; Fatty acid desaturase, type 1, C-terminal; Fatty acid desaturase, type 1, core

Name of this entry: SCD5, stearoyl-CoA desaturase 5 (Macaca mulatta).